Grain-sized moxibustion at Zusanli (ST36) promotes hepatic autophagy in rats with hyperlipidemia by regulating the ULK1 and TFEB expression through the AMPK/mTOR signaling pathway
Grain-sized moxibustion at Zusanli (ST36) promotes hepatic autophagy in rats with hyperlipidemia by regulating the ULK1 and TFEB expression through the AMPK/mTOR signaling pathway. Qian Xu, et al. Heliyon. 2023 May;9(5):e15316. PMC10151263, F8

Possible complete path of the ST36 acupoints moxibustion effect on the liver from the metabolic perspective. → indicates positive regulation relationship; ⇢ indicates the potential regulatory relationship; ↑ indicates the increase of expression; ↓ indicates that the expression decreases.

Candidate Homo sapiens genes, from OCR of the figure and alias matching: TRPV1, MTOR, TFEB, ULK1
